Organism: Homo sapiens
Category: Metabolite Pathway / Drug Action

## Summary
Orphenadrine is a muscarinic antagonist and H1 anti-histamine used as an adjunct for the symptomatic relief of musculoskeletal pain and discomfort. H1-antihistamines interfere with the agonist action of histamine at the H1 receptor and are administered to attenuate inflammatory process in order to treat conditions such as allergic rhinitis, allergic conjunctivitis, and urticaria. H1-antihistamines act on H1 receptors in T-cells to inhibit the immune response, in blood vessels to constrict dilated blood vessels, and in smooth muscles of lungs and intestines to relax those muscles. H1-antihistamines interfere with the agonist action of histamine at the H1 receptor and are administered to attenuate inflammatory process in order to treat conditions such as allergic rhinitis, allergic conjunctivitis, and urticaria. H1-antihistamines act on H1 receptors in T-cells to inhibit the immune response, in blood vessels to constrict dilated blood vessels, and in smooth muscles of lungs and intestines to relax those muscles. Allergies causes blood vessel dilation which causes swelling (edema) and fluid leakage. Orphenadrine also inhibits the H1 histamine receptor on bronchiole smooth muscle myocytes. This normally activates the Gq signalling cascade which activates phospholipase C which catalyzes the production of Inositol 1,4,5-trisphosphate (IP3) and Diacylglycerol (DAG). Because of the inhibition, IP3 doesn't activate the release of calcium from the sarcoplasmic reticulum, and DAG doesn't activate the release of calcium into the cytosol of the endothelial cell. This causes a low concentration of calcium in the cytosol, and it, therefore, cannot bind to calmodulin.Calcium bound calmodulin is required for the activation of myosin light chain kinase. This prevents the phosphorylation of myosin light chain 3, causing an accumulation of myosin light chain 3. This causes muscle relaxation, opening up the bronchioles in the lungs, making breathing easier.

## Proteins
Protein kinase C alpha type (PRKCA, P17252); Myosin light chain kinase, smooth muscle (MYLK, Q15746); Histamine H1 receptor (HRH1, P35367); Voltage-dependent P/Q-type calcium channel subunit alpha-1A (CACNA1A, O00555); Voltage-dependent L-type calcium channel subunit beta-1 (CACNB1, Q02641); Voltage-dependent calcium channel subunit alpha-2/delta-2 (CACNA2D2, Q9NY47); Inositol 1,4,5-trisphosphate receptor type 1 (ITPR1, Q14643); Myosin light chain 3 (MYL3, P08590); Calmodulin-1 (CALM1, P0DP23); Phospholipase; Calmodulin; Kinase

## Genes in the diagram
GNAQ, PLCB1, PPP1CB

## Compounds and other labels in the diagram
Calcium; diacylglycerol; Histamine; Inhibition; Inositol 1,4,5-trisphosphate; Magnesium; Manganese; Orphenadrine; Phosphatidylinositol 4,5-bisphosphate; Protein

## References
PMID 29126136, PMID 17139284, PMID 17016423, PMID 6387510, PMID 6385987, PMID 7925473, PMID 12508121, PMID 3417683, PMID 3357795, PMID 2789520, PMID 11118617, PMID 10760467, PMID 9628581, PMID 10198165

Pathway: Orphenadrine H1 Antihistamine Smooth Muscle Relaxation Action Pathway (SMP0174927)